A pathway in Canis familiaris.

How the pathway is wired (the order is not curated; it follows the arrows of the diagram):
1. KITLG -> KITLG
2. KIT is linked to p85 complex
3. KIT -> STAT5A
4. KIT -> PRKCA
5. p85 complex -> PIK3R1
6. p85 complex -> PIK3R2
7. PIK3R1 -> CRK
8. CRK -> CRK
9. STAT5A -> STAT5B
10. PRKCA -> KIT
11. KIT is linked to D
12. KIT -> PTPN11
13. KIT is linked to SHC1
14. KIT -> GRB2
15. SHC1 -> KIT
16. SHC1 -> GRB2
17. GRB2 -> SOS1
18. SOS1 -> HRAS
19. HRAS -> RAF1
20. RAF1 -> MAP2K1
21. CBL -> PIK3R1
22. CBL is linked to CBL
23. SOCS1 -> VAV1
24. SOCS1 -> VAV2
25. CRKL -> CBL
26. PTPN6 -> KIT
27. PTPN6 -> CRK
28. DOK1 -> DOK1 (dashed line)
29. DOK1 -> SRC
30. DOK1 -> RASA1
31. TEC is linked to DOK1
32. TEC is linked to LYN
33. TEC -> LYN
34. JAK2 is linked to GRB10
35. JAK2 -> STAT1
36. GRB10 -> AKT1
37. AKT1 -> BAD
38. STAT1 -> HCK
39. STAT1 -> STAT5B
40. RPS6KA1 -> MITF
41. MITF -> MITF
42. MITF -> EP300
43. MAPK1 -> MITF
44. STAT3 -> STAT5A

Also drawn, without a connecting line: SH3KBP1

Members (66): GRB7, PIK3R1, PIK3R2, SHC1, CSF2RB, GRB2, SOCS6, SOCS4, SOCS5, CISH, CLTC, CRK, SRC, PLCE1, JAK2, GRAP, PTPRU, STAP1, PRKCA, PLCG1, STAT1, STAT5A, STAT5B, PIK3CG, SH2B2, GRB10, AKT1, TEC, LYN, DOK1, PTPN6, PTPN11, EPOR, RPS6KA1, MITF, MAPK1, ABL1, INPP5D, FGR, HCK, YES1, RASA1, FES, CRKL, CBL, SOCS1, VAV1, VAV2, MATK, BAD, SOS1, EP300, FYN, PRKCB, HRAS, RAF1, SPRED2, SPRED1, SH3KBP1, CBLB, BTK, KIT, KITLG, MAP2K1, STAT3, MPDZ

Pathway name: Kit receptor signaling pathway
Organism: Canis familiaris. WikiPathways WP1121.
This pathway was inferred from Homo sapiens pathway WP304(r21319)] with a 88% conversion rate.
Classified as: Stem Cell Factor signaling pathway

Kit is a receptor protein tyrosine kinase, which is a receptor for stem cell factor or kit ligand. Signaling through Kit is important for formation of red cells, lymphocytes, mast cells and platelets among others. Binding of Kit receptor to stem cell factor leads to an intracellular cascade of events that includes activation of PI 3-kinase, Src family kinases and PLC gamma. Activating mutations in the Kit receptor are associated with several human malignancies include leukemias, gastrointestinal stromal tumors and mastocytomas.

Source: NetPath http://www.netpath.org/pathways?path_id=NetPath_6

NetPath 6; cellmap:6 - Kit Receptor Signaling Pathway. The Kit Receptor signaling pathway was kindly reviewed by Imke Ehlers in Peter Besmer’s lab.  This cancer signaling pathway is available at Cancer Cell Map (http://cancer.cellmap.org) and NetPath (http://www.netpath.org) and is part of a collaborative project between the Computational Biology Center at Memorial Sloan-Kettering Cancer Center (http://cbio.mskcc.org), PandeyLab at Johns Hopkins University (http://pandeylab.igm.jhmi.edu) and Institute of Bioinformatics (http://www.ibioinformatics.org).  If you use this pathway, you must cite the Cancer Cell Map and NetPath websites until the pathway is published.

http://cancer.cellmap.org; http://www.netpath.org

Diagram labels: Accession Number: NetPath 6; cellmap:6; Receptor; CY->PM; Ligand; Molecule in the pathway; Proteins in a complex interaction; Enzyme complex; Molecular association; (Protein-protein interaction); Reaction through unknown mechanisms/molecules; Autophosphorlation; Acetylation; Deacetylation; Glycosylation; Methylation; Demethylation; Palmitoylation; Phosphorylation; Dephosphorylation; Proteolytic cleavage; Sumoylation; Desumoylation; Ubiquitination; Deubiquitination; Activation; Inhibition; Recruitment; Control; Translocation; Cytoplasm; Extracellular; Endosome; Endoplasmic reticulum; Golgi apparatus; Mitochondrion; Nucleus; Plasma Membrane